Pathway figure: Model for LLO-mediated L
Paper: Host cell perforation by listeriolysin O (LLO) activates a Ca2+-dependent cPKC/Rac1/Arp2/3 signaling pathway that promotes Listeria monocytogenes internalization independently of membrane resealing. Jonathan G. T. Lam, et al. Mol Biol Cell. 2018 Feb 1;29(3):270-284. PMC5996962, F10

Caption: Model for LLO-mediated L. monocytogenes entry. L. monocytogenes secretes the pore-forming toxin listeriolysin O (LLO), which binds to the cholesterol-rich plasma membrane and oligomerizes into a prepore complex. The prepore complex then transitions into a transmembrane pore, which permits the influx of extracellular Ca2+. A rise in cytosolic Ca2+ results in the translocation and activation of a conventional PKC at the plasma membrane. Activated PKC promotes the activation of the Rho GTPase Rac1, which transduces the signal down to induce Arp2/3-mediated F-actin remodeling at the plasma membrane leading to L. monocytogenes entry. The influx of extracellular Ca2+ also induces a membrane resealing pathway.
